Nicotinate and nicotinamide metabolism in an unnamed organism
Subsystem of iKS1317 (BioModels BIOMD0000001087), a genome-scale metabolic model of an unnamed organism. It holds 19 reactions and 17 genes.
The model assigns no subsystems; reactions are grouped by the KEGG pathway of their KEGG reaction, so a group may be only a fragment of its pathway.

reaction | equation | compartment | EC | gene rule | PMID
ASPO6: L-aspartate oxidase | L-Aspartate + O2 -> Hydrogen peroxide + Iminoaspartate | cytoplasm | 1.4.3.16 | SCO3382 | -
QULNS: quinolinate synthase | Dihydroxyacetone phosphate + Iminoaspartate -> 2 H2O + H+ + Phosphate + Quinolinate | cytoplasm | 2.5.1.72 | SC6G10.35 | -
NNDPR: nicotinate-nucleotide diphosphorylase (carboxylating) | 2 H+ + 5-Phospho-alpha-D-ribose 1-diphosphate + Quinolinate -> CO2 + Nicotinate D-ribonucleotide + Diphosphate | cytoplasm | 2.4.2.19 | SCO3381 | -
NNATr: nicotinate-nucleotide adenylyltransferase | ATP + H+ + Nicotinate D-ribonucleotide -> Deamino-NAD+ + Diphosphate | cytoplasm | 2.7.7.18 | nadD | -
DNADDP: Deaminido NAD diphosphatase | Deamino-NAD+ + H2O -> AMP + 2 H+ + Nicotinate D-ribonucleotide | cytoplasm | 3.6.1.22 | 2SC3B6.10 | -
NADS1: NAD synthase (nh3) | ATP + Deamino-NAD+ + Ammonium -> AMP + H+ + NAD+ + Diphosphate | cytoplasm | 6.3.1.5, 6.3.5.1 | nadE or SCO2238 | -
NADS2: NAD synthase (glutamine-hydrolysing) | ATP + Deamino-NAD+ + L-Glutamine + H2O -> AMP + L-Glutamate + H+ + NAD+ + Diphosphate | cytoplasm | 6.3.5.1 | SCO2238 | -
NADDP: NAD diphosphatase | H2O + NAD+ -> AMP + 2 H+ + NMN | cytoplasm | 3.6.1.22 | 2SC3B6.10 | -
NMNAT: nicotinamide-nucleotide adenylyltransferase | ATP + H+ + NMN -> NAD+ + Diphosphate | cytoplasm | 2.7.7.18 | nadD | -
NADK: NAD kinase | ATP + NAD+ -> ADP + H+ + NADP+ | cytoplasm | 2.7.1.23 | SCO0410 or ppnK | -
NNAM: nicotinamidase | H2O + Nicotinamide -> Nicotinate + Ammonium | cytoplasm | 3.5.1.19 | SCE19A.18 | -
NAMNPP: nicotinic acid mononucleotide pyrophosphorylase | ATP + H2O + Nicotinate + 5-Phospho-alpha-D-ribose 1-diphosphate -> ADP + Nicotinate D-ribonucleotide + Phosphate + Diphosphate | cytoplasm | 6.3.4.21 | SCJ1.20 or SCE19A.17 | -
NP1: Purine-nucleoside phosphorylase | H+ + Nicotinate + alpha-D-Ribose 1-phosphate -> nicotinate nucleoside + Phosphate | cytoplasm | 2.4.2.1 | SCK13.09c | -
NT5C: Nicotinate D-ribonucleotide phosphohydrolase | nicotinate nucleoside + Phosphate -> H2O + Nicotinate D-ribonucleotide | cytoplasm | 3.1.3.5 | SCD84.19 | -
NADTRHD: NAD transhydrogenase | NAD+ + NADPH -> NADH + NADP+ | cytoplasm | 1.6.1.2 | SCO7622 and pntA | -
THD2: NAD(P) transhydrogenase | 2 H+ [extracellular] + NADH [cytoplasm] + NADP+ [cytoplasm] -> 2 H+ [cytoplasm] + NAD+ [cytoplasm] + NADPH [cytoplasm] | several | 1.6.1.2 | SCO7622 and pntA | -
PNP: Purine-nucleoside phosphorylase | H+ + Nicotinamide + alpha-D-Ribose 1-phosphate <-> Phosphate + N-Ribosylnicotinamide | cytoplasm | 2.4.2.1 | SCK13.09c | -
NMNHYD: Adenosine kinase | Phosphate + N-Ribosylnicotinamide -> H2O + NMN | cytoplasm | 3.1.3.5 | SCD84.19 | -
MALEI: Maleate cis-trans-isomerase | Maleic acid <-> Fumarate | cytoplasm | 5.2.1.1 | SCO2823 | -